A biochemical reaction

[Equation]
Androsterone + NADP+ <=> 5alpha-Androstane-3,17-dione + NADPH + H+

[Compounds]
- NADPH (C00005, C21H30N7O17P3)
- NADP+ (C00006, C21H29N7O17P3)
- H+ (C00080, H)
- Androsterone (C00523, C19H30O2)
- 5alpha-Androstane-3,17-dione (C00674, C19H28O2)

[Substrate-product pairs]
- NADPH / NADP+ (RC00001)
- Androsterone / 5alpha-Androstane-3,17-dione (RC00144)

[Pathways]
- Steroid hormone biosynthesis (map00140)
- Metabolic pathways (map01100)

Name of this reaction: androsterone:NADP+ oxidoreductase
KEGG reaction R02477

[Enzymes]
- 3(or 17)alpha-hydroxysteroid dehydrogenase (EC 1.1.1.209)
- 3alpha-hydroxysteroid 3-dehydrogenase (Re-specific) (EC 1.1.1.213)
- 3alpha-hydroxysteroid 3-dehydrogenase (EC 1.1.1.357)
- 3alpha-hydroxysteroid 3-dehydrogenase (Si-specific) (EC 1.1.1.50)

[Orthologs]
- 3alpha-hydroxysteroid 3-dehydrogenase / chlordecone reductase (AKR1C4, K00037): human AKR1C4
- 3alpha-hydroxysteroid 3-dehydrogenase (AKR1C2, K00089): human AKR1C1, AKR1C2

[Cross-references]
- RHEA: 20380
